gamma-L-glutamyl-L-glutamate residue (cpd38446) in ModelSEED biochemistry

formula C10H13N2O6R2, charge -1; SMILES *[NH2+][C@@H](CCC(=O)N[C@@H](CCC(=O)[O-])C(=O)[O-])C(*)=O

Synonyms: a [beta-tubulin]-(gamma-L-glutamyl)-L-glutamate; a [tubulin]-gamma-L-glutamyl-L-glutamate

MetaCyc Beta-tubulin-g-glutamyl-Glutamate, Tubulin-g-glutamyl-Glutamate; ChEBI 143622

Formed in:
- ATP + L-Glutamate + Protein-alpha-L-Glutamates <=> ADP + Phosphate + H+ + gamma-L-glutamyl-L-glutamate residue (rxn57103)
Consumed in:
- ATP + L-Glutamate + gamma-L-glutamyl-L-glutamate residue <=> ADP + Phosphate + H+ + a [tubulin]-(alpha-glutamyl-gamma-L-glutamyl)-L-glutamate (rxn58922)
- ATP + L-Glutamate + gamma-L-glutamyl-L-glutamate residue <=> ADP + Phosphate + H+ + a [beta-tubulin]-(alpha-L-glutamyl-gamma-L-glutamyl)-L-glutamate (rxn58972)